Reaction catalysed:
- L-cysteinyl-[sulfatase] + S-adenosyl-L-methionine + H2O = 3-oxo-L-alanyl-[sulfatase] + hydrogen sulfide + 5'-deoxyadenosine + L-methionine + 2 H(+)
Rhea reactions: L-cysteinyl-[sulfatase] + S-adenosyl-L-methionine + H2O = 3-oxo-L-alanyl-[sulfatase] + hydrogen sulfide + 5'-deoxyadenosine + L-methionine + 2 H(+) (RHEA:61592)
Cofactors recorded on its proteins: [4Fe-4S] cluster (3)
Pathways recorded on its proteins:
- Protein modification; sulfatase oxidation (3)

Swiss-Prot proteins (3 in 3 organisms):
- Clostridium novyi (strain NT): NT01CX_0295 (A0Q2E1)
- Clostridium perfringens (strain 13 / Type A): CPE0635 (Q8XMQ3)
- Clostridium perfringens (strain ATCC 13124 / DSM 756 / JCM 1290 / NCIMB 6125 / NCTC 8237 / Type A): CPF_0616 (Q0TTH1)

This is EC 1.8.98.7, cysteine-type anaerobic sulfatase-maturating enzyme.
Other names: anaerobic sulfatase maturase; Cys-type anaerobic sulfatase-maturating enzyme
Class: Oxidoreductases (EC 1.-.-.-) > Acting on a sulfur group of donors (EC 1.8.-.-) > With other, known, acceptors (EC 1.8.98.-)
Comments:
- A radical S-adenosylmethionine (AdoMet) enzyme that contains three [4Fe-4S] clusters.
- The enzyme, found in some bacteria, activates a type I sulfatase enzyme (EC 3.1.6.1) by converting a conserved L-cysteine residue in the active site to a unique 3-oxo-L-alanine residue that is essential for the sulfatase activity.
- Some enzymes can also act on L-serine, see EC 1.1.98.7 and EC 1.8.3.7.
